Pathway figure: Active D-secretase is the trigger for both AD and PD
Paper: Delta-secretase cleavage of Tau mediates its pathology and propagation in Alzheimer’s disease. Seong Su Kang, et al. Exp Mol Med. 2020 Aug;52(8):1275-1287. PMC8080617, F3
Automatic matches of the figure's words to Homo sapiens gene names (unchecked): SRPK2, MAOB, ALDH2

Caption: Schematic model of the C/EBPβ/AEP pathway mediating AD pathology. δ-Secretase cleaves numerous substrates, including SRPK2, APP, Tau, and TrkB receptors. SRPK2 phosphorylates δ-secretase on the S226 residue and activates its protease activities. BDNF/TrkB signaling inhibits δ-secretase via Akt phosphorylation on T322, promoting neuronal survival (left panel). A schematic model shows the role δ-secretase in α‐synuclein-induced PD pathology. δ-Secretase‐cleaved α-synuclein N103 triggers MAO‐B activation that feeds forward to further activate δ-secretase by the DA metabolite DOPAL (right panel).
